GLIPR2 (GLI pathogenesis-related 2)
Signalling relations curated in SPIKE. Organism: Homo sapiens.

- Interacts with: RAD23B (IP) [PMID 16713569]